LincRNAs involvement in muscle fiber hypertrophy signaling by regulating its target genes
Transcriptome analysis reveals the long intergenic noncoding RNAs contributed to skeletal muscle differences between Yorkshire and Tibetan pig. Ziying Huang, et al. Sci Rep. 2021;11:2622. PMC7846844, F8

Schematic diagram of lincRNAs involvement in muscle fiber hypertrophy signaling by regulating its target genes. IGF-1, insulin-like growth factor-1; IRS, insulin receptor substrate; PI3K, phosphatidylinositol 3 kinase; mTORC1, mechanistic target of rapamycin in complex 1; IGF-2, Insulin-like growth factor 2; TNNT3, troponin T-3; SRF, Serum response factor; PLD, phospholipase D; PC, phosphatidylcholine; PA, phosphatidic acid; MCU, Mitochondrial calcium unidirectional transporter. Red indicates key genes in the IGF-1-Akt-mTOR signaling pathway; orange indicates lincRNA; and green indicates PTG.

Candidate Homo sapiens genes, from OCR of the figure and alias matching: IGF2, IGF1, IGF1R, MCU, SRF, PC, PLD1
